Sdf2l1 (MGI:MGI:2149842)
GO-CAM causal activity model. Organism: Mus musculus.

Annotated activities:
- Sdf2l1 has ATPase binding [PMID 23444373]
- Sdf2l1 has misfolded protein binding [PMID 23444373]
- Sdf2l1 acts causally upstream of or within response to endoplasmic reticulum stress [PMID 23444373]
- Sdf2l1 acts causally upstream of or within regulation of apoptotic process [PMID 23444373]
- Sdf2l1 acts causally upstream of or within ERAD pathway [PMID 23444373]
- Sdf2l1 acts causally upstream of or within cellular response to misfolded protein [PMID 23444373]
- Sdf2l1 has protein-folding chaperone binding [PMID 23444373]
Other statements:
- Sdf2l1 (located in endoplasmic reticulum) [PMID 23444373]
- Sdf2l1 (located in membrane) [PMID 23444373]